Protein ubiquitination in Lotus japonicus (Lotus corniculatus var. japonicus)

Class: Protein modification

Member: Putative E3 ubiquitin-protein ligase LIN-1, gene CERBERUS, UniProt C6L7U1, EC 2.3.2.27
  S-ubiquitinyl-[E2 ubiquitin-conjugating enzyme]-L-cysteine + [acceptor protein]-L-lysine = [E2 ubiquitin-conjugating enzyme]-L-cysteine + N(6)-ubiquitinyl-[acceptor protein]-L-lysine. PMID:19508425
  Function: Putative E3 ubiquitin-protein ligase involved in the rhizobial infection process. Plays an important role in the early steps of infection thread formation and in growth and differentiation of nodules.
  Evidence for the pathway: curator inference (PMID:19508425)
Member: Putative E3 ubiquitin-protein ligase LIN-2, gene LIN, UniProt D1FP57, EC 2.3.2.27
  S-ubiquitinyl-[E2 ubiquitin-conjugating enzyme]-L-cysteine + [acceptor protein]-L-lysine = [E2 ubiquitin-conjugating enzyme]-L-cysteine + N(6)-ubiquitinyl-[acceptor protein]-L-lysine. PMID:19776163
  Function: Putative E3 ubiquitin-protein ligase involved in the rhizobial infection process. Plays an important role in the early steps of infection thread formation and in growth and differentiation of nodules.
  Evidence for the pathway: curator inference (PMID:19776163)
Member: BTB/POZ domain and ankyrin repeat-containing protein NBCL, gene NBCL, UniProt G3LSH3
  Location: Nucleus. Cytoplasm. Cell membrane; Peripheral membrane protein; Cytoplasmic side
  Function: May act as a substrate-specific adapter of an E3 ubiquitin-protein ligase complex (CUL3-RBX1-BTB) which mediates the ubiquitination and subsequent proteasomal degradation of target proteins (By similarity). Transcriptional co-regulator involved in the promotion of leaf and floral meristem fate and determinacy (PubMed:26390061, Ref.2). Required for the abscission of senescent organs, probably by regulating the cell wall disorganization in abscission zones (AZs, e.g. pulvini at the base of leaves) (PubMed:26390061). Involved in the coordination of the symbiotic nodule developmental program; promotes the formation of root nodules by interacting directly with APP1 to modulate the expression of the nuclear transcription factor Y subunit (NF-YA1), a key nodulin (Ref.2). Necessary for the robust maintenance of nodule identity throughout the nodule developmental program (By similarity).
  Evidence for the pathway: by similarity
